Endothelial cells
Organism: Homo sapiens
Source: CellTypist, cell subtype

Members (11):
- ACKR1, ADGRL4, CFI, CLDN5, MEOX2, MMRN2, PLVAP, RAMP3, SELE, SOX17, SPARCL1